15 reactions in ModelSEED biochemistry, ordered through shared intermediates.

1. UDPglucuronate + Caryophyllin <=> UDP + H+ + Oleanoic acid 3-O-glucuronide
  RXN-9000.c, rxn25286; EC 2.4.1.17; dG'0 -0.9 +/- 0.6 kcal/mol (eQuilibrator)
2. UDP-galactose + Oleanoic acid 3-O-glucuronide <=> UDP + H+ + oleanolate 3-beta-D-glucuronoside-(3,1)-galactoside
  RXN-9001.c, rxn25288; EC 2.4.1.-; dG'0 -0.9 +/- 0.6 kcal/mol (eQuilibrator)
3. oleanolate 3-beta-D-glucuronoside-(3,1)-galactoside + UDP-GLUCOSE <=> UDP + oleanolate 3-beta-D-glucuronoside-(3,1)-galactoside-28-glucoside
  RXN-9005.c, rxn25293; EC 2.4.1.-; dG'0 2.4 +/- 0.6 kcal/mol (eQuilibrator)
4. oleanolate 3-beta-D-glucuronoside-(3,1)-galactoside-28-glucoside + UDP-GLUCOSE <=> UDP + H+ + oleanolate-3-beta-D-glucuronoside-(3,1)-galactoside-(4,1)-glucoside-28-glucoside
  RXN-9007.c, rxn25297; EC 2.4.1.-; dG'0 -2.1 +/- 0.5 kcal/mol (eQuilibrator)
5. oleanolate-3-beta-D-glucuronoside-(3,1)-galactoside-(4,1)-glucoside + UDP-GLUCOSE <=> UDP + oleanolate-3-beta-D-glucuronoside-(3,1)-galactoside-(4,1)-glucoside-28-glucoside
  RXN-9006.c, rxn25295; EC 2.4.1.-; dG'0 2.4 +/- 0.6 kcal/mol (eQuilibrator)
6. UDP-glucose + oleanolate-3-beta-D-glucuronoside-(3,1)-galactoside-(4,1)-glucoside <=> UDP + oleanolate-3-beta-D-glucuronoside-(3,1)-galactoside-(4,1)-glucoside-28-glucoside
  RXN-9006.c.metaexp.CPD-12575, rxn37389; EC 2.4.1.-; dG'0 3.1 +/- 0.7 kcal/mol (eQuilibrator)
7. UDP-glucose + oleanolate 3-beta-D-glucuronoside-(3,1)-galactoside-28-glucoside <=> UDP + H+ + oleanolate-3-beta-D-glucuronoside-(3,1)-galactoside-(4,1)-glucoside-28-glucoside
  RXN-9007.c.metaexp.CPD-12575, rxn37390; EC 2.4.1.-; dG'0 -1.4 +/- 0.6 kcal/mol (eQuilibrator)
8. Oleanoic acid 3-O-glucuronide + UDP-GLUCOSE <=> UDP + oleanolate 3-beta-D-glucuronoside-28-glucoside
  RXN-9002.c, rxn25289; EC 2.4.1.-; dG'0 2.4 +/- 0.6 kcal/mol (eQuilibrator)
9. UDP-galactose + oleanolate 3-beta-D-glucuronoside-28-glucoside <=> UDP + H+ + oleanolate 3-beta-D-glucuronoside-(3,1)-galactoside-28-glucoside
  RXN-9004.c, rxn25292; EC 2.4.1.-; dG'0 -0.9 +/- 0.6 kcal/mol (eQuilibrator)
10. UDP-glucose + oleanolate 3-beta-D-glucuronoside-(3,1)-galactoside <=> UDP + oleanolate 3-beta-D-glucuronoside-(3,1)-galactoside-28-glucoside
  RXN-9005.c.metaexp.CPD-12575, rxn37388; EC 2.4.1.-; dG'0 3.1 +/- 0.7 kcal/mol (eQuilibrator)
11. oleanolate 3-beta-D-glucuronoside-28-glucoside + UDP-D-galactopyranose <=> UDP + H+ + oleanolate 3-beta-D-glucuronoside-(3,1)-galactoside-28-glucoside
  unnamed reaction, rxn46345; dG'0 -1.5 +/- 0.5 kcal/mol (eQuilibrator)
12. oleanolate 3-beta-D-glucuronoside-(3,1)-galactoside + UDP-GLUCOSE <=> UDP + H+ + oleanolate-3-beta-D-glucuronoside-(3,1)-galactoside-(4,1)-glucoside
  RXN-9008.c, rxn25299; EC 2.4.1.-; dG'0 -2.1 +/- 0.5 kcal/mol (eQuilibrator)
13. UDP-glucose + oleanolate 3-beta-D-glucuronoside-(3,1)-galactoside <=> UDP + H+ + oleanolate-3-beta-D-glucuronoside-(3,1)-galactoside-(4,1)-glucoside
  RXN-9008.c.metaexp.CPD-12575, rxn37391; EC 2.4.1.-; dG'0 -1.4 +/- 0.6 kcal/mol (eQuilibrator)
14. UDP-glucose + Oleanoic acid 3-O-glucuronide <=> UDP + oleanolate 3-beta-D-glucuronoside-28-glucoside
  RXN-9002.c.metaexp.CPD-12575, rxn37387; EC 2.4.1.-; dG'0 3.1 +/- 0.7 kcal/mol (eQuilibrator)
15. Oleanoic acid 3-O-glucuronide + UDP-D-galactopyranose <=> UDP + H+ + oleanolate 3-beta-D-glucuronoside-(3,1)-galactoside
  unnamed reaction, rxn40837; dG'0 -1.5 +/- 0.5 kcal/mol (eQuilibrator)

Name of this MetaCyc pathway: saponin biosynthesis II
Classes: Triterpenoid Biosynthesis; Terpenoid Biosynthesis; Secondary Metabolite Biosynthesis